Organism: Schistosoma mansoni (Blood fluke)

Sub-pathway: protein N(6)-(lipoyl)lysine from octanoyl-[acyl-carrier-protein]
Step 2 of 2: Lipoyl synthase, mitochondrial, gene Smp_010100, UniProt C4PZQ3, EC 2.8.1.8
  [[Fe-S] cluster scaffold protein carrying a second [4Fe-4S](2+) cluster] + N(6)-octanoyl-L-lysyl-[protein] + 2 oxidized [2Fe-2S]-[ferredoxin] + 2 S-adenosyl-L-methionine + 4 H(+) = [[Fe-S] cluster scaffold protein] + N(6)-[(R)-dihydrolipoyl]-L-lysyl-[protein] + 4 Fe(3+) + 2 hydrogen sulfide + 2 5'-deoxyadenosine + 2 L-methionine + 2 reduced [2Fe-2S]-[ferredoxin] [RHEA:16585]
  Cofactors: [4Fe-4S] cluster
  Location: Mitochondrion
  Function: Catalyzes the radical-mediated insertion of two sulfur atoms into the C-6 and C-8 positions of the octanoyl moiety bound to the lipoyl domains of lipoate-dependent enzymes, thereby converting the octanoylated domains into lipoylated derivatives.
  Evidence for the pathway: by sequence model

Pathway: protein lipoylation via endogenous pathway (protein modification) in Schistosoma mansoni (Blood fluke).
